# FOXL1 (forkhead box L1)

Organism: Homo sapiens
Source: OmniPath curated transcription factor targets

Targets, with the resources that list them (1):
- BMP4 (bone morphogenetic protein 4): CollecTRI, DoRothEA, ExTRI, TRRUST; PMID 17873379, 9203584
